Thiamine diphosphate biosynthesis in Alkaliphilus metalliredigens (strain QYMF)

Class: Cofactor biosynthesis

Member: Phosphomethylpyrimidine synthase, gene thiC (Amet_4233), UniProt A6TVU5, EC 4.1.99.17
  5-amino-1-(5-phospho-beta-D-ribosyl)imidazole + S-adenosyl-L-methionine = 4-amino-2-methyl-5-(phosphooxymethyl)pyrimidine + CO + 5'-deoxyadenosine + formate + L-methionine + 3 H(+) [RHEA:24840]
  Cofactors: [4Fe-4S] cluster
  Function: Catalyzes the synthesis of the hydroxymethylpyrimidine phosphate (HMP-P) moiety of thiamine from aminoimidazole ribotide (AIR) in a radical S-adenosyl-L-methionine (SAM)-dependent reaction.
  Evidence for the pathway: by sequence model
Member: Thiazole synthase, gene thiG (Amet_4235), UniProt A6TVU7, EC 2.8.1.10
  [ThiS sulfur-carrier protein]-C-terminal-Gly-aminoethanethioate + 2-iminoacetate + 1-deoxy-D-xylulose 5-phosphate = [ThiS sulfur-carrier protein]-C-terminal Gly-Gly + 2-[(2R,5Z)-2-carboxy-4-methylthiazol-5(2H)-ylidene]ethyl phosphate + 2 H2O + H(+) [RHEA:26297]
  Location: Cytoplasm
  Function: Catalyzes the rearrangement of 1-deoxy-D-xylulose 5-phosphate (DXP) to produce the thiazole phosphate moiety of thiamine. Sulfur is provided by the thiocarboxylate moiety of the carrier protein ThiS. In vitro, sulfur can be provided by H(2)S.
  Evidence for the pathway: by sequence model
Member: Probable tRNA sulfurtransferase, gene thiI (Amet_2206), UniProt A6TQ96, EC 2.8.1.4
  [ThiI sulfur-carrier protein]-S-sulfanyl-L-cysteine + a uridine in tRNA + 2 reduced [2Fe-2S]-[ferredoxin] + ATP + H(+) = [ThiI sulfur-carrier protein]-L-cysteine + a 4-thiouridine in tRNA + 2 oxidized [2Fe-2S]-[ferredoxin] + AMP + diphosphate [RHEA:24176]
  [ThiS sulfur-carrier protein]-C-terminal Gly-Gly-AMP + S-sulfanyl-L-cysteinyl-[cysteine desulfurase] + AH2 = [ThiS sulfur-carrier protein]-C-terminal-Gly-aminoethanethioate + L-cysteinyl-[cysteine desulfurase] + A + AMP + 2 H(+) [RHEA:43340]
  Location: Cytoplasm
  Function: Catalyzes the ATP-dependent transfer of a sulfur to tRNA to produce 4-thiouridine in position 8 of tRNAs, which functions as a near-UV photosensor. Also catalyzes the transfer of sulfur to the sulfur carrier protein ThiS, forming ThiS-thiocarboxylate. This is a step in the synthesis of thiazole, in the thiamine biosynthesis pathway. The sulfur is donated as persulfide by IscS.
  Evidence for the pathway: by sequence model

Sub-pathway: 4-methyl-5-(2-phosphoethyl)-thiazole from 5-(2-hydroxyethyl)-4-methylthiazole
Step 1 of 1: Hydroxyethylthiazole kinase, gene thiM (Amet_1248), UniProt A6TMN6, EC 2.7.1.50
  5-(2-hydroxyethyl)-4-methylthiazole + ATP = 4-methyl-5-(2-phosphooxyethyl)-thiazole + ADP + H(+) [RHEA:24212]
  Cofactors: Mg(2+)
  Evidence for the pathway: by sequence model

Sub-pathway: thiamine phosphate from 4-amino-2-methyl-5-diphosphomethylpyrimidine and 4-methyl-5-(2-phosphoethyl)-thiazole
Step 1 of 1: Thiamine-phosphate synthase, gene thiE (Amet_1247), UniProt A6TMN5, EC 2.5.1.3
  2-[(2R,5Z)-2-carboxy-4-methylthiazol-5(2H)-ylidene]ethyl phosphate + 4-amino-2-methyl-5-(diphosphooxymethyl)pyrimidine + 2 H(+) = thiamine phosphate + CO2 + diphosphate [RHEA:47844]
  2-(2-carboxy-4-methylthiazol-5-yl)ethyl phosphate + 4-amino-2-methyl-5-(diphosphooxymethyl)pyrimidine + 2 H(+) = thiamine phosphate + CO2 + diphosphate [RHEA:47848]
  4-methyl-5-(2-phosphooxyethyl)-thiazole + 4-amino-2-methyl-5-(diphosphooxymethyl)pyrimidine + H(+) = thiamine phosphate + diphosphate [RHEA:22328]
  Cofactors: Mg(2+)
  Function: Condenses 4-methyl-5-(beta-hydroxyethyl)thiazole monophosphate (THZ-P) and 2-methyl-4-amino-5-hydroxymethyl pyrimidine pyrophosphate (HMP-PP) to form thiamine monophosphate (TMP).
  Evidence for the pathway: by sequence model
